TNF: innate immunity interactions
Curated in InnateDB. Organism: Homo sapiens.

- ADAM17 cleaves TNF (protein cleavage; ADAM17 as enzyme, TNF as enzyme; TNF DNA). protease assay, PMID 12135369
- Adam17 cleaves TNF (protein cleavage; Mmp17 as enzyme, TNF as enzyme; TNF DNA). protease assay, PMID 10799478
- Adam9 cleaves TNF (protein cleavage; Adam9 as enzyme, TNF as enzyme; TNF DNA). protease assay, PMID 9920899
- BGN physically associates with TNF (physical association; TNF DNA). surface plasmon resonance, PMID 12387878
- EZH2 physically associates with TNF gene (physical association; TNF DNA). chromatin immunoprecipitation assay, lymphocyte, chronic myeloid leukemia cell line, PMID 24567534
- EZH2 physically associates with the TNF promoter (physical association; TNF DNA). chromatin immunoprecipitation assay, lymphocyte, chronic myeloid leukemia cell line, PMID 24567534
- KHSRP physically associates with TNF mRNA (physical association; TNF DNA). ribonuclease assay, T cell, T-lymphocyte cell line, PMID 15175153
- LRRFIP1 physically associates with TNF gene (physical association; TNF DNA). chromatin immunoprecipitation assay, lymphocyte, chronic myeloid leukemia cell line, PMID 24567534
- LRRFIP1 physically associates with the TNF promoter (physical association; TNF DNA). chromatin immunoprecipitation assay, lymphocyte, chronic myeloid leukemia cell line, PMID 24567534
- Mmp17 cleaves TNF (protein cleavage; Mmp17 as enzyme, TNF as enzyme; TNF DNA). protease assay, PMID 10799478
- NFAT1 directly interacts with TNF promoter (direct interaction; TNF DNA). electrophoretic mobility shift assay, PMID 16027109
- NFAT5 directly interacts with TNF promoter (direct interaction; TNF DNA). DNase I footprinting, PMID 16027109
- NFAT5 physically associates with TNF promoter (physical association; TNF DNA). chromatin immunoprecipitation assay, T cell, T-lymphocyte cell line, PMID 11485737
- NFATC2 directly interacts with TNF promoter (direct interaction; TNF DNA). DNase I footprinting, PMID 16027109
- NFATC3 directly interacts with TNF promoter (direct interaction; TNF DNA). electrophoretic mobility shift assay, PMID 16027109
- NFATC4 directly interacts with TNF promoter (direct interaction; TNF DNA). electrophoretic mobility shift assay, PMID 16027109
- NFKB2 physically associates with TNF promoter (physical association; NFKB2 DNA, TNF DNA). chromatin immunoprecipitation assay, macrophage, spleen, PMID 23195252
- REL physically associates with TNF promoter (physical association; TNF DNA). chromatin immunoprecipitation assay, macrophage, spleen, PMID 23195252
- RELA physically associates with TNF promoter (physical association; TNF DNA). chromatin immunoprecipitation assay, macrophage, spleen, PMID 23195252
- SUZ12 physically associates with TNF gene (physical association; TNF DNA). chromatin immunoprecipitation assay, lymphocyte, chronic myeloid leukemia cell line, PMID 24567534
- SUZ12 physically associates with the TNF promoter (physical association; TNF DNA). chromatin immunoprecipitation assay, lymphocyte, chronic myeloid leukemia cell line, PMID 24567534
- TNF physically associates with TNFRSF1B (physical association; TNF DNA). solid phase assay, PMID 7852363